Candidate Homo sapiens genes, from OCR of the figure and alias matching: MAPK3, MAP2K2, YWHAQ, ARAF, MAPK1, RAF1, BRAF, MAP2K1, WDTC1, MCOLN1

Caption: Role of TRPML1 in the regulation of ERK signaling in cells harboring HRASG12V mutations. HRAS–ERK signaling involves the assembly of HRAS monomers into nanodomains that can recruit RAF, and promote MEK and ERK phosphorylation (left). HRASG12V nanoclusters formation and plasma membrane localization are predicated upon the availability of cholesterol. When plasma membrane cholesterol is depleted or lowered (right), HRASG12V monomers cannot recruit RAF, leading to diminished ERK phosphorylation. Cancer cells harboring oncogenic HRAS showed an increased level of MiTF/TFE transcriptional factors and activation of the CLEAR gene network that leads to the lysosomal biogenesis (left). The elevated level of TRPML1 results in increased lysosomal Ca2+ release, HRASG12V nanoclusters in the plasma membrane, activation of MAPK pathway, and cell proliferation.
Paper: TRPML1 and RAS-driven cancers – exploring a link with great therapeutic potential. Jewon Jung, et al. Channels (Austin). 2019;13(1):374-381. PMC6768051, Figure 1
Pathway figure: Role of TRPML1 in the regulation of ERK signaling in cells harboring HRASG12V mutations
